Reaction: S-Sulfanylglutathione + Oxygen <=> S-Sulfinatoglutathione
KEGG reaction R11946

Equation
S-Sulfanylglutathione + Oxygen <=> S-Sulfinatoglutathione

Compounds
Oxygen (C00007, O2)
S-Sulfanylglutathione (C17267, C10H17N3O6S2)
S-Sulfinatoglutathione (C21787, C10H17N3O8S2)

Substrate-product pairs
S-Sulfanylglutathione / S-Sulfinatoglutathione (RC03510)

Enzymes
persulfide dioxygenase (EC 1.13.11.18)

Comment
the first step of two-step reaction (see R08678, R11946+R11947)

Cross-references
RHEA: 13064
